Ortholog: mitochondrial Rho GTPase 2
KEGG ortholog K07871
Symbol: RHOT2, ARHT2
EC: 3.6.5.-

[Pathways]
* Mitophagy - animal (map04137)

[Functional classification]
* KEGG Orthology (KO) > Brite Hierarchies > Protein families: signaling and cellular processes > GTP-binding proteins
* GTP-binding proteins > Small (monomeric) G-proteins > Rho Family > Miro

[Genes in model organisms]
* Homo sapiens (human): RHOT2
* Mus musculus (house mouse): Rhot2
* Rattus norvegicus (rat): Rhot2
* Danio rerio (zebrafish): rhot2

[References]
* Fransson A et al. Atypical Rho GTPases have roles in mitochondrial homeostasis and apoptosis. J Biol Chem 278:6495-502 (2003) doi:10.1074/jbc.M208609200
* Fransson S et al. The atypical Rho GTPases Miro-1 and Miro-2 have essential roles in mitochondrial trafficking. Biochem Biophys Res Commun 344:500-10 (2006) doi:10.1016/j.bbrc.2006.03.163
